MNXR166228: reaction in the MetaNetX namespace

Reaction: reduced [NADPH--hemoprotein reductase] (MNXM1090405) + gibberellin A12 aldehyde (MNXM525869) + O2 (MNXM735438) = oxidized [NADPH--hemoprotein reductase] (MNXM1090406) + gibberellin A12 (MNXM496901) + H2O (WATER)
Not balanced or not checked.

The same reaction in each source database:
- Rhea 22700: gibberellin A12 aldehyde + reduced [NADPH--hemoprotein reductase] + O2 = gibberellin A12 + oxidized [NADPH--hemoprotein reductase] + H2O + 2 H(+)
